PGC-1-SRp40-SRp55-SRp75 complex

Organism: Homo sapiens

Subunits:
Peroxisome proliferator-activated receptor gamma coactivator 1-alpha (PPARGC1A, UniProt Q9UBK2). Transcriptional coactivator for steroid receptors and nuclear receptors. Greatly increases the transcriptional activity of PPARG and thyroid hormone receptor on the uncoupling protein promoter. Can regulate key mitochondrial genes that contribute to the program of adaptive thermogenesis. Plays an essential role in metabolic reprogramming in response to dietary availability through coordination of the expression of a wide array of genes involved in glucose and fatty acid metabolism. Induces the expression of PERM1 in the skeletal muscle in an ESRRA-dependent manner. Also involved in the integration of the circadian rhythms and energy metabolism. Required for oscillatory expression of clock genes, such as ARNTL/BMAL1 and NR1D1, through the coactivation of RORA and RORC, and metabolic genes, such as PDK4 and PEPCK.
Serine/arginine-rich splicing factor 4 (SRSF4, UniProt Q08170). Plays a role in alternative splice site selection during pre-mRNA splicing. Represses the splicing of MAPT/Tau exon 10.
Serine/arginine-rich splicing factor 5 (SRSF5, UniProt Q13243). Plays a role in constitutive splicing and can modulate the selection of alternative splice sites.
Serine/arginine-rich splicing factor 6 (SRSF6, UniProt Q13247). Plays a role in constitutive splicing and modulates the selection of alternative splice sites. Plays a role in the alternative splicing of MAPT/Tau exon 10. Binds to alternative exons of TNC pre-mRNA and promotes the expression of alternatively spliced TNC. Plays a role in wound healing and in the regulation of keratinocyte differentiation and proliferation via its role in alternative splicing.